bisphenol A
Labeo bata, Comparative Toxicogenomics Database, MeSH C006780

Bisphenol A results in decreased expression of protein:
- ESR1, IL1B (PMID 32800225)

Bisphenol A results in decreased phosphorylation of protein:
- MAPK1, MAPK3 (PMID 32800225)

Bisphenol A results in increased expression of mRNA:
- ESR1 (PMID 32800225)

Effects on cell and tissue processes:
- [bisphenol A affects cholesterol homeostasis] which results in increased abundance of Cholesterol, in Serum (PMID 32800225)
- [bisphenol A affects cholesterol homeostasis] which results in increased abundance of Cholesterol, HDL, in Serum (PMID 32800225)
- [bisphenol A affects cholesterol homeostasis] which results in increased abundance of Cholesterol, LDL, in Serum (PMID 32800225)
- bisphenol A affects erythrocyte homeostasis, in Blood (PMID 32800225)
- bisphenol A affects hemoglobin metabolic process, in Blood (PMID 32800225)
- bisphenol A results in increased positive regulation of response to oxidative stress, in Liver (PMID 32800225)
- [bisphenol A affects triglyceride homeostasis] which results in increased abundance of Triglycerides, in Serum (PMID 32800225)
